Activation, AhR leads to Altered, Cardiovascular development/function
Key event relationship 2765, AOP-Wiki
Upstream event: Activation, AhR
Downstream event: Altered, Cardiovascular development/function

Taxa (evidence): zebrafish (high), mouse (high), Salmo salar (high), rainbow trout (high), medaka (high), human (moderate)
Life stages: Embryo (high), Development (high)
Sex: Unspecific (high)

Part of:
- Aryl hydrocarbon receptor activation leading to early life stage mortality via sox9 repression induced cardiovascular toxicity (AOP 456)

Description:
- The Ahr signaling pathway has been shown to have critical functions in the heart, including development of the heart and angiogenesis in a variety of organisms (See “Activation, AhR” Key event 18 page for references).
- Further, disruption of the Ahr signaling pathway has been associated with cardiovascular toxicity in animals including birds and fish (Heid et al. 2001; Incardona et al. 2009).
- This KER page provides some highlights of the evidence relating Ahr activation and cardiovascular development and function.

Weight of evidence:
KER 2765 concordance table: https://aopwiki.org/system/dragonfly/production/2022/10/21/7su9acuq5b_Concordance_Table_AHR_to_cardiovascular_clean.pdf

Biological plausibility:
- Ahr mRNA and protein expression (along with Ahr signaling pathways genes, such as cyp1a) have been detected in the developing heart of a number of organisms including mice (Abbott et al. 1995) and zebrafish (Andreasen et al. 2002). Ahr activating chemicals (such as, TCDD) increase expression of these genes in the heart (Andreasen et al. 2002) providing biological plausibility evidence for the role of Ahr in cardiotoxicity.

Empirical evidence:
Empirical evidence and essentiality of KEup for KEdown to occur
- Zebrafish embryos exposed during development to a number of Ahr activating chemicals cause concentration-dependent cardiovascular toxicity, indicated as pericardial edema (area, severity, or percent animals), inhibition of cardiac looping, among other cardiac-specific measurements. Examples include, but are not limited to, TCDD and the PAH, Benzo[a]pyrene (Bugiak and Weber 2010; Knecht et al. 2017), Aroclor 1254 (Li et al. 2014), PCB-126 (Jonsson et al. 2007; Liu et al. 2016), and cyprodinil (Tang et al. 2020).
- Additionally, several morpholino knockdown (Jayasundara et al. 2015; Jonsson et al. 2007) and CRISPR-Cas9 knockout (Fu et al. 2019) studies, in addition to Ahr chemical inhibitor (McGee et al. 2013) studies have definitively demonstrated Ahr’s role in cardiotoxicity induced by several Ahr activating chemicals.

References:
Abbott BD, Birnbaum LS, Perdew GH. 1995. Developmental expression of two members of a new class of transcription factors: I. Expression of aryl hydrocarbon receptor in the c57bl/6n mouse embryo. Dev Dyn. 204(2):133-143.
Andreasen EA, Spitsbergen JM, Tanguay RL, Stegeman JJ, Heideman W, Peterson RE. 2002. Tissue-specific expression of ahr2, arnt2, and cyp1a in zebrafish embryos and larvae: Effects of developmental stage and 2,3,7,8-tetrachlorodibenzo-p-dioxin exposure. Toxicol Sci. 68(2):403-419.
Bugiak BJ, Weber LP. 2010. Phenotypic anchoring of gene expression after developmental exposure to aryl hydrocarbon receptor ligands in zebrafish. Aquat Toxicol. 99(3):423-437.
Fu H, Wang L, Wang J, Bennett BD, Li JL, Zhao B, Hu G. 2019. Dioxin and ahr impairs mesoderm gene expression and cardiac differentiation in human embryonic stem cells. Sci Total Environ. 651(Pt 1):1038-1046.
Heid SE, Walker MK, Swanson HI. 2001. Correlation of cardiotoxicity mediated by halogenated aromatic hydrocarbons to aryl hydrocarbon receptor activation. Toxicol Sci. 61(1):187-196.
Incardona JP, Carls MG, Day HL, Sloan CA, Bolton JL, Collier TK, Scholz NL. 2009. Cardiac arrhythmia is the primary response of embryonic pacific herring (clupea pallasi) exposed to crude oil during weathering. Environ Sci Technol. 43(1):201-207.
Jayasundara N, Van Tiem Garner L, Meyer JN, Erwin KN, Di Giulio RT. 2015. Ahr2-mediated transcriptomic responses underlying the synergistic cardiac developmental toxicity of pahs. Toxicol Sci. 143(2):469-481.
Jonsson ME, Jenny MJ, Woodin BR, Hahn ME, Stegeman JJ. 2007. Role of ahr2 in the expression of novel cytochrome p450 1 family genes, cell cycle genes, and morphological defects in developing zebra fish exposed to 3,3',4,4',5-pentachlorobiphenyl or 2,3,7,8-tetrachlorodibenzo-p-dioxin. Toxicol Sci. 100(1):180-193.
Knecht AL, Truong L, Marvel SW, Reif DM, Garcia A, Lu C, Simonich MT, Teeguarden JG, Tanguay RL. 2017. Transgenerational inheritance of neurobehavioral and physiological deficits from developmental exposure to benzo[a]pyrene in zebrafish. Toxicol Appl Pharmacol. 329:148-157.
Li M, Wang X, Zhu J, Zhu S, Hu X, Zhu C, Guo X, Yu Z, Han S. 2014. Toxic effects of polychlorinated biphenyls on cardiac development in zebrafish. Mol Biol Rep. 41(12):7973-7983.
Liu H, Nie FH, Lin HY, Ma Y, Ju XH, Chen JJ, Gooneratne R. 2016. Developmental toxicity, erod, and cyp1a mrna expression in zebrafish embryos exposed to dioxin-like pcb126. Environmental toxicology. 31(2):201-210.
McGee SP, Konstantinov A, Stapleton HM, Volz DC. 2013. Aryl phosphate esters within a major pentabde replacement product induce cardiotoxicity in developing zebrafish embryos: Potential role of the aryl hydrocarbon receptor. Toxicol Sci. 133(1):144-156.
Tang C, Shen C, Zhu K, Zhou Y, Chuang YJ, He C, Zuo Z. 2020. Exposure to the ahr agonist cyprodinil impacts the cardiac development and function of zebrafish larvae. Ecotoxicol Environ Saf. 201:110808.